Ubiquinone biosynthesis in Salmonella heidelberg (strain SL476)

Class: Cofactor biosynthesis

Member: 4-hydroxybenzoate octaprenyltransferase, gene ubiA (SeHA_C4576), UniProt B4TDL7, EC 2.5.1.39
  all-trans-octaprenyl diphosphate + 4-hydroxybenzoate = 4-hydroxy-3-(all-trans-octaprenyl)benzoate + diphosphate [RHEA:27782]
  Cofactors: Mg(2+)
  Location: Cell inner membrane; Multi-pass membrane protein
  Function: Catalyzes the prenylation of para-hydroxybenzoate (PHB) with an all-trans polyprenyl group. Mediates the second step in the final reaction sequence of ubiquinone-8 (UQ-8) biosynthesis, which is the condensation of the polyisoprenoid side chain with PHB, generating the first membrane-bound Q intermediate 3-octaprenyl-4-hydroxybenzoate.
  Evidence for the pathway: by sequence model
Member: Chorismate pyruvate-lyase, gene ubiC (SeHA_C4575), UniProt B4TDL6, EC 4.1.3.40
  chorismate = 4-hydroxybenzoate + pyruvate [RHEA:16505]
  Location: Cytoplasm
  Function: Removes the pyruvyl group from chorismate, with concomitant aromatization of the ring, to provide 4-hydroxybenzoate (4HB) for the ubiquinone pathway.
  Evidence for the pathway: by sequence model
Member: Ubiquinone/menaquinone biosynthesis C-methyltransferase UbiE, gene ubiE (SeHA_C4297), UniProt B4TBR3, EC 2.1.1.163, 2.1.1.201
  a 2-demethylmenaquinol + S-adenosyl-L-methionine = a menaquinol + S-adenosyl-L-homocysteine + H(+) [RHEA:42640]
  a 2-methoxy-6-(all-trans-polyprenyl)benzene-1,4-diol + S-adenosyl-L-methionine = a 5-methoxy-2-methyl-3-(all-trans-polyprenyl)benzene-1,4-diol + S-adenosyl-L-homocysteine + H(+) [RHEA:28286]
  Function: Methyltransferase required for the conversion of demethylmenaquinol (DMKH2) to menaquinol (MKH2) and the conversion of 2-polyprenyl-6-methoxy-1,4-benzoquinol (DDMQH2) to 2-polyprenyl-3-methyl-6-methoxy-1,4-benzoquinol (DMQH2).
  Evidence for the pathway: by sequence model
Member: Ubiquinone biosynthesis O-methyltransferase, gene ubiG (SeHA_C2516), UniProt B4TBE3, EC 2.1.1.222, 2.1.1.64
  a 3-demethylubiquinol + S-adenosyl-L-methionine = a ubiquinol + S-adenosyl-L-homocysteine + H(+) [RHEA:44380]
  a 3-(all-trans-polyprenyl)benzene-1,2-diol + S-adenosyl-L-methionine = a 2-methoxy-6-(all-trans-polyprenyl)phenol + S-adenosyl-L-homocysteine + H(+) [RHEA:31411]
  Evidence for the pathway: by sequence model
Regulator: Probable protein kinase UbiB, gene ubiB (SeHA_C4299), UniProt B4TBR5, EC 2.7.-.-
  Location: Cell inner membrane; Multi-pass membrane protein
  Function: Is probably a protein kinase regulator of UbiI activity which is involved in aerobic coenzyme Q (ubiquinone) biosynthesis.
